SynGO synapse annotation of Cttn
GO-CAM causal activity model. Organism: Rattus norvegicus.
Rationale: Authors investigate the cellular localization of the actin-binding protein cortactin in rat brain using confocal imaging and immuno EM. Confocal imaging revealed that cortactin immunoreactivity is localized apposed to the presynaptic protein synaptophysin and Vglut, which suggests its presence in the postsynaptic compartment of excitatory synapses. Co-staining with a lipophilic dye that labels plasma membrane revealed the accumulation of cortactin in dendritic spines. Electron microscopy with immunoperoxidase labeling of cortactin revealed staining in dendrites which was denser within dendritic spines below PSDs, confirming the localization of cortactin within spines. In order to gain insight into the precise location of the protein, immunogold EM was performed. In agreement with previous results, immunogold labeling was prominent in spines, usually associated with electron-dense filaments, which suggests interaction with cytoskeleton. Analysis of the distribution of the immunogold particles within the spines revealed that these are localized 100-150nm away from the synapse, in the spine core. 11/8/2017 Pim - Based on prior knowledge of Cortactin and the statement "... usually associated with electron-dense filaments..." I allow annotation to the term 'postsynaptic actin cytoskeleton (GO:0098871)' without an IC construct.. Experimental description: "Experiments were performed on adult (3-5 months old) male Sprague Dawley rats from Charles River (Raleigh, NC)."

Annotated activities:
1. activity of Cttn [PMID 15548644]
   occurs in: postsynaptic actin cytoskeleton (part of glutamatergic synapse (part of hippocampal formation)) [PMID 15548644]

Gene products: Cttn